C1y-C8y:*-*:C1b+C5x+C8y-C1b+C8x+C8y; C5x-C8x:O5x-*:C1y+N1x-C8y+N4x
KEGG reaction class RC03549 (atom-type changes at the reaction centre, the different atoms and the matched atoms)

## Substrate-product pairs
Indole-3-acetate / 2-Oxoindole-3-acetate

## Reactions
Indole-3-acetate + 2-Oxoglutarate + Oxygen <=> 2-Oxoindole-3-acetate + Succinate + CO2 (R12501)

## Pathways
Tryptophan metabolism (rn00380)

## Orthologs
2-oxoglutarate-dependent dioxygenase [EC:1.14.11.-] (K23947)
